Activation of G protein gated Potassium channels

Organism: Homo sapiens
Source: Reactome R-HSA-1296041; GO: positive regulation of potassium ion transmembrane transport (GO:1901381)

Part of: G protein gated Potassium channels

Activation of Kir 3 channels occurs after binding of G beta gamma subunits of GPCR. Activation of Kir3/GIRK leads to K+ efflux. The dissociation of GPCR into G alpha and G beta gamma subunits is activated by the activation of GABA B receptor by GABA binding.
Evidence (PubMed): 20655490

Steps in order:

Step 1. Association of GABA B receptor with G protein beta-gamma subunits
Activation of GABA B receptors by GABA stimulates Gi/o proteins releasing the G beta gamma subunit that binds to voltage dependent Ca2+ channels.
Reaction: GABBR1:GABBR2:GABA + G-protein beta-gamma complex -> GABA B receptor G-protein beta-gamma complex
Compartment: plasma membrane
Catalysed by: GABBR1:GABBR2:GABA, G protein-coupled GABA receptor activity
Where:
  GABBR1:GABBR2:GABA = complex of GABBR1:GABBR2, GABA
  GABBR1:GABBR2 = complex of GABBR2, GABBR1
  GABA = gamma-aminobutyric acid zwitterion
  G-protein beta-gamma complex = complex of G-protein gamma subunit, GNB
  G-protein gamma subunit = any of GNG2, GNG3, GNG4, GNG5, GNG7, GNG8, GNGT2, GNG10, GNG11, GNG12, GNG13, GNGT1
  GNB = any of GNB1, GNB2, GNB3, GNB4, GNB5
  GABA B receptor G-protein beta-gamma complex = complex of GABBR1:GABBR2:GABA, G-protein beta-gamma complex
Evidence (PubMed): 20453851
Follows, from another pathway: GABAB heterodimeric receptor binds GABA (in GABA B receptor activation)
Leads to: step 2

Step 2. Binding of Gbeta/gamma to GIRK/Kir3 channels
The release of G beta gamma from Gi/o enables binding of G beta gamma to GIRK/Kir3 K+ channels.
Reaction: Kir heterotetramers + GABA B receptor G-protein beta-gamma complex -> GABA B receptor G-protein beta-gamma and Kir3 channel complex
Compartment: plasma membrane
Catalysed by: GABBR1:GABBR2:GABA, G protein-coupled GABA receptor activity
Where:
  Kir heterotetramers = any of Kir2.1:Kirx.x heterotetramer, Kir3 heterotetramer, Kir4.1:Kir5.1 heterotetramer, Kir4.2:Kir5.1 heterotetramer
  Kir2.1:Kirx.x heterotetramer = complex of 2 Kirx.x that interacts with Kir2.1, 2 KCNJ2
  Kirx.x that interacts with Kir2.1 = any of KCNJ10, KCNJ12, KCNJ4, KCNJ16
  Kir3 heterotetramer = complex of 4 Kir3.x channels
  Kir3.x channels = any of KCNJ3, KCNJ6, KCNJ9, KCNJ5
  Kir4.1:Kir5.1 heterotetramer = complex of 2 KCNJ16, 2 KCNJ10
  Kir4.2:Kir5.1 heterotetramer = complex of 2 KCNJ15, 2 KCNJ16
  GABA B receptor G-protein beta-gamma and Kir3 channel complex = complex of Kir heterotetramers, GABA B receptor G-protein beta-gamma complex
Evidence (PubMed): 20655490
Follows, from another pathway: GABAB heterodimeric receptor binds GABA (in GABA B receptor activation)
Leads to: step 3

Step 3. Activation of GIRK/Kir3 Channels
Binding of G beta gamma activates the GIRK/Kir3 channels that allow the efflux of K+ out of the cell resulting in a hyperpolarized membrane potential. This negative membrane potential prevents the activation of voltage dependent Ca2+ channels.
Reaction: K+ [cytosol] -> K+ [extracellular region]
Catalysed by: GABA B receptor G-protein beta-gamma and Kir3 channel complex [plasma membrane], G-protein activated inward rectifier potassium channel activity (active unit: Kir heterotetramers)
Evidence (PubMed): 17185339

Members (29): GABBR1, GABBR2, GNB1, GNB2, GNB3, GNB4, GNB5, GNG10, GNG11, GNG12, GNG13, GNG2, GNG3, GNG4, GNG5, GNG7, GNG8, GNGT1, GNGT2, KCNJ10, KCNJ12, KCNJ15, KCNJ16, KCNJ2, KCNJ3, KCNJ4, KCNJ5, KCNJ6, KCNJ9